Pathway figure: Phosphatidylinositol signaling pathway
Paper: Transcriptomic analysis of male and female Schistosoma mekongi adult worms. Orawan Phuphisut, et al. Parasit Vectors. 2018;11:504. PMC6131826, F6
Candidate Homo sapiens genes, from OCR of the figure and alias matching: PTEN, PI3, TK1

Caption: Phosphatidylinositol signaling pathway. Red background indicates upregulated genes in male worms and green background indicates upregulated genes in female worms
